Complex: p97-Ufd1-Npl4 complex
Organism: Rattus norvegicus
Source: CORUM 5.0

Subunits:
1. Nploc4
2. Ufd1
3. Vcp